Organism: Antithamnion sp. (Red alga)

Sub-pathway: malonyl-CoA from acetyl-CoA
Step 1 of 1: Acetyl-coenzyme A carboxylase carboxyl transferase subunit alpha, gene accA, UniProt P46316, EC 2.1.3.15
  N(6)-carboxybiotinyl-L-lysyl-[protein] + acetyl-CoA = N(6)-biotinyl-L-lysyl-[protein] + malonyl-CoA [RHEA:54728]
  Location: Plastid, chloroplast
  Function: Component of the acetyl coenzyme A carboxylase (ACC) complex. First, biotin carboxylase catalyzes the carboxylation of biotin on its carrier protein (BCCP) and then the CO(2) group is transferred by the carboxyltransferase to acetyl-CoA to form malonyl-CoA.
  Evidence for the pathway: by sequence model

Pathway: malonyl-CoA biosynthesis (lipid metabolism) in Antithamnion sp. (Red alga).
